MNXR116513: serotonin sulfotransferase

Reaction: adenosine 3',5'-bisphosphate + H(+) + serotonin O-sulfate = 3'-phosphoadenylyl sulfate + serotonin
Mass and charge balanced.
Compounds:
- adenosine 3',5'-bisphosphate (MNXM1103458; chebi:58343), C10H11N5O10P2, charge -4, SMILES NC1=NC=NC2=C1N=CN2[C@@H]1O[C@H](COP(=O)([O-])[O-])[C@@H](OP(=O)([O-])[O-])[C@H]1O
- H(+) (MNXM1; mnx:PROTON), H, charge 1, SMILES [H+]
- serotonin O-sulfate (MNXM21733; chebi:233042), C10H12N2O4S, charge 0, SMILES [NH3+]CCC1=CNC2=C1C=C(OS(=O)(=O)[O-])C=C2
- 3'-phosphoadenylyl sulfate (MNXM1104555; chebi:58339), C10H11N5O13P2S, charge -4, SMILES NC1=NC=NC2=C1N=CN2[C@@H]1O[C@H](COP(=O)([O-])OS(=O)(=O)[O-])[C@@H](OP(=O)([O-])[O-])[C@H]1O
- serotonin (MNXM357; chebi:350546), C10H13N2O, charge 1, SMILES [NH3+]CCC1=CNC2=C1C=C(O)C=C2
EC numbers: 2.8.2.1 (aryl sulfotransferase)

The same reaction in each source database:
- MetaCyc RXN-10777: serotonin + 3'-phosphoadenylyl-sulfate => adenosine 3',5'-bisphosphate + serotonin O-sulfate + H+
- Rhea 83339: serotonin + 3'-phosphoadenylyl sulfate = serotonin O-sulfate + adenosine 3',5'-bisphosphate + H(+)
- ModelSEED rxn21113 (serotonin sulfotransferase; RXN-10777.c): 3-phosphoadenylylsulfate + Serotonin = Adenosine 3-5-bisphosphate + H+ + 1H-indol-5-ol, 3-(2-aminoethyl)-, hydrogen sulfate (ester)
